# dicarboxylate/amino acid:cation (Na+ or H+) symporter, DAACS family
KEGG ortholog K03309
Symbol: TC.DAACS

[Functional classification]
  KEGG Orthology (KO) > Not Included in Pathway or Brite > Unclassified: signaling and cellular processes > Transport

[Cross-references]
  COG: COG1301
  TC: 2.A.23
